homeobox protein aristaless-like 4
KEGG ortholog K09451
Symbol: ALX4

## Diseases
Enlarged parietal foramina/cranium bifidum (H00475)
Frontonasal dysplasia (H00528)
Craniosynostoses (H02160)

## Functional classification
KEGG Orthology (KO) > Brite Hierarchies > Protein families: genetic information processing > Transcription factors
Transcription factors > Eukaryotic type > Helix-turn-helix > Homeo domain Paired-related

## Genes in model organisms
Homo sapiens (human): ALX4
Mus musculus (house mouse): Alx4
Rattus norvegicus (rat): Alx4
Danio rerio (zebrafish): alx4a

## References
Kayserili H et al. ALX4 dysfunction disrupts craniofacial and epidermal development. Hum Mol Genet 18:4357-66 (2009) doi:10.1093/hmg/ddp391
